Enzyme: 2-oxoglutaramate amidase
EC 3.5.1.111
Class: Hydrolases > Acting on carbon-nitrogen bonds, other than peptide bonds > In linear amides
Systematic name: 5-amino-2,5-dioxopentanoate amidohydrolase
Also called: omega-amidase (ambiguous)

Reaction:
* 2-oxoglutaramate + H2O = 2-oxoglutarate + NH3

Reactions in KEGG:
* 2-Oxoglutaramate + H2O <=> 2-Oxoglutarate + Ammonia (R00269)

Substrates:
* 2-oxoglutaramate; H2O

Products:
* 2-oxoglutarate; NH3

Pathways:
* Alanine, aspartate and glutamate metabolism (map00250)
* Metabolic pathways (map01100)

Comment:
* The enzyme, which is highly specific for its substrate, participates in the nicotine degradation pathway of several Gram-positive bacteria.

Orthologs:
* 2-oxoglutaramate amidase (nit, K08590)

History:
* EC 3.5.1.111 created 2012

References:
* Cobzaru C et al. Homologous gene clusters of nicotine catabolism, including a new omega-amidase for alpha-ketoglutaramate, in species of three genera of Gram-positive bacteria. Res Microbiol 162:285-91 (2011) PMID:21288482
